Possible Homo sapiens genes, matched automatically to the figure's text: HDAC4

Caption: Note: →indicates promotion and ┤indicates inhibition.
Paper: Emerging roles and underlying molecular mechanisms of DNAJB6 in cancer. Erhong Meng, et al. Oncotarget. 2016 Aug 16;7(33):53984-53996. PMC5288237, F2
Pathway figure: Emerging roles and underlying molecular mechanisms of DNAJB6 in cancer
